AMP biosynthesis via de novo pathway in Picosynechococcus sp. (strain ATCC 27264 / PCC 7002 / PR-6) (Agmenellum quadruplicatum)

Class: Purine metabolism

Sub-pathway: AMP from IMP
Step 1 of 2: Adenylosuccinate synthetase, gene purA (SYNPCC7002_A0882), UniProt B1XIL5, EC 6.3.4.4
  IMP + L-aspartate + GTP = N(6)-(1,2-dicarboxyethyl)-AMP + GDP + phosphate + 2 H(+) [RHEA:15753]
  Cofactors: Mg(2+)
  Location: Cytoplasm
  Function: Plays an important role in the de novo pathway of purine nucleotide biosynthesis. Catalyzes the first committed step in the biosynthesis of AMP from IMP.
  Evidence for the pathway: by sequence model
